hsa-miR-2116-5p
Homo sapiens, miRTarBase

Content: experimentally tested microRNA to target interactions; genes are those of the organism named

Weak evidence from HITS-CLIP, PMID 19536157 (11):
- VGLL4 (vestigial like family member 4)
- LMBR1 (limb development membrane protein 1)
- ADAMTS20 (ADAM metallopeptidase with thrombospondin type 1 motif 20)
- NCKAP1L (NCK associated protein 1 like)
- SLC25A33 (solute carrier family 25 member 33)
- STYK1 (STY kinase 1)
- C1orf52 (chromosome 1 open reading frame 52)
- YTHDC1 (YTH N6-methyladenosine RNA binding protein C1)
- AP3B1 (adaptor related protein complex 3 subunit beta 1)
- TNPO1 (transportin 1)
- TNRC6C (trinucleotide repeat containing adaptor 6C)

Weak evidence from HITS-CLIP, PMID 23313552 (3):
- EPHX2 (epoxide hydrolase 2)
- RPS24 (ribosomal protein S24)
- SEC24A (SEC24 homolog A, COPII component)

Weak evidence from HITS-CLIP, PMID 23706177 (1):
- CPA4 (carboxypeptidase A4)

Weak evidence from HITS-CLIP, PMID 23824327 (12):
SH3TC2 TMCO1 SYAP1 CAPRIN1 FAM89A TAS2R30 SRD5A1 TPI1 B3GALT5 RCAN1 CAND1 ARFGEF3

Weak evidence from HITS-CLIP, PMID 24906430 (1):
ERBB2

Weak evidence from HITS-CLIP, PMID 27418678 (3):
- WFDC6 (WAP four-disulfide core domain 6)
- IFTAP (intraflagellar transport associated protein)
- SEC22C (SEC22 homolog C, vesicle trafficking protein)

Weak evidence from PAR-CLIP, PMID 20371350 (8):
- ANP32E (acidic nuclear phosphoprotein 32 family member E)
- CEBPB (CCAAT enhancer binding protein beta)
- GDNF (glial cell derived neurotrophic factor)
- GRPEL2 (GrpE like 2, mitochondrial)
- LMAN2 (lectin, mannose binding 2)
- PDE3A (phosphodiesterase 3A)
- PMAIP1 (phorbol-12-myristate-13-acetate-induced protein 1)
- POLDIP2 (DNA polymerase delta interacting protein 2)

Weak evidence from PAR-CLIP, PMID 21572407 (6):
ADSS2 KPNA2 MB21D2 STAMBP TMEM117 YAF2

Weak evidence from PAR-CLIP, PMID 22012620 (5):
MTRNR2L10, VCAM1, MTRNR2L7, MTRNR2L3, MTRNR2L11

Weak evidence from PAR-CLIP, PMID 22100165 (9):
NBPF3, TRIM66, RPN2, SLC45A4, UBE2Q1, XRRA1, RAB3GAP1, ST13, F2RL2

Weak evidence from PAR-CLIP, PMID 22291592 (1):
CDH7

Weak evidence from PAR-CLIP, PMID 23446348 (2):
- KIF14 (kinesin family member 14)
- ARHGAP21 (Rho GTPase activating protein 21)

Weak evidence from PAR-CLIP, PMID 23592263 (2):
GOLT1B, AZIN1

Weak evidence from PAR-CLIP, PMID 24398324 (1):
CCNT2

Weak evidence from PAR-CLIP, PMID 27292025 (1):
NCAM2
